# Mis12 centromere complex

Organism: Homo sapiens
Source: CORUM
Purification: coimmunoprecipitation
Reference: PMID 15502821

Subunits (6):
- CBX5 (chromobox 5): Chromobox protein homolog 5
- DSN1 (DSN1 component of MIS12 kinetochore complex): Kinetochore-associated protein DSN1 homolog
- MIS12 (MIS12 kinetochore complex component): Protein MIS12 homolog
- NSL1 (NSL1 component of MIS12 kinetochore complex): Kinetochore-associated protein NSL1 homolog
- PMF1 (polyamine modulated factor 1): Polyamine-modulated factor 1
- ZWINT (ZW10 interacting kinetochore protein): Outer kinetochore KNL1 complex subunit ZWINT

Functions: chromosome, centromeric region; chromosome segregation
